17beta-estradiol + reduced [NADPH--hemoprotein reductase] + O2 = 7alpha-hydroxy-17beta-estradiol + oxidized [NADPH--hemoprotein reductase] + H2O + H(+)
Rhea reaction RHEA:47288

Left side:
- 17beta-estradiol [17β-estradiol]: CHEBI:16469; formula C18H24O2, charge 0; SMILES C[C@]12CC[C@@H]3c4ccc(O)cc4CC[C@H]3[C@@H]1CC[C@@H]2O
- reduced [NADPH--hemoprotein reductase]: GENERIC:11964; reactive part FMNH2 (CHEBI:57618)
- O2 [dioxygen]: CHEBI:15379; formula O2, charge 0; SMILES O=O
Right side:
- 7alpha-hydroxy-17beta-estradiol [7α-hydroxyestradiol]: CHEBI:87598; formula C18H24O3, charge 0; SMILES C[C@]12CC[C@@H]3c4ccc(O)cc4C[C@@H](O)[C@H]3[C@@H]1CC[C@@H]2O
- oxidized [NADPH--hemoprotein reductase]: GENERIC:11965; reactive part FMN (CHEBI:58210)
- H2O [water]: CHEBI:15377; formula H2O, charge 0; SMILES O
- H(+) [hydron]: CHEBI:15378; formula H, charge 1; SMILES [H+]
Reaction SMILES (left to right): [H][C@@]12CCC3=CC(O)=CC=C3[C@@]1([H])CC[C@]1(C)[C@@H](O)CC[C@@]21[H].CC1=C(C)C=C2C(=C1)NC1=C(NC(=O)NC1=O)N2C[C@H](O)[C@H](O)[C@H](O)COP(=O)([O-])[O-].O=O>>[H][C@@]12CC[C@H](O)[C@@]1(C)CC[C@]1([H])C3=CC=C(O)C=C3C[C@@H](O)[C@@]21[H].CC1=C(C)C=C2C(=C1)/N=C1/C(=O)[N-]C(=O)N=C1N2C[C@H](O)[C@H](O)[C@H](O)COP(=O)([O-])[O-].[H]O[H].[H+]
Status: approved, chemically balanced.

Enzymes curated in Swiss-Prot (12 proteins, 12 organisms):
- Homo sapiens (Human): CYP1A1, Cytochrome P450 1A1 (P04798; physiological direction left-to-right; experimental; PMID:12865317)
- Balaenoptera acutorostrata (Common minke whale) (Balaena rostrata): CYP1A1, Cytochrome P450 1A1 (Q3LFU0; physiological direction left-to-right; by similarity)
- Canis lupus familiaris (Dog) (Canis familiaris): CYP1A1, Cytochrome P450 1A1 (P56590; physiological direction left-to-right; by similarity)
- Cavia porcellus (Guinea pig): CYP1A1, Cytochrome P450 1A1 (Q06367; physiological direction left-to-right; by similarity)
- Felis catus (Cat) (Felis silvestris catus): CYP1A1, Cytochrome P450 1A1 (Q5KQT7; physiological direction left-to-right; by similarity)
- Macaca fascicularis (Crab-eating macaque) (Cynomolgus monkey): CYP1A1, Cytochrome P450 1A1 (P33616; physiological direction left-to-right; by similarity)
- Macaca mulatta (Rhesus macaque): CYP1A1, Cytochrome P450 1A1 (Q6GUR1; physiological direction left-to-right; by similarity)
- Mesocricetus auratus (Golden hamster): CYP1A1, Cytochrome P450 1A1 (Q00557; physiological direction left-to-right; by similarity)
- Mus musculus (Mouse): Cyp1a1, Cytochrome P450 1A1 (P00184; physiological direction left-to-right; by similarity)
- Oryctolagus cuniculus (Rabbit): CYP1A1, Cytochrome P450 1A1 (P05176; physiological direction left-to-right; by similarity)
- Ovis aries (Sheep): CYP1A1, Cytochrome P450 1A1 (P56591; physiological direction left-to-right; by similarity)
- Rattus norvegicus (Rat): Cyp1a1, Cytochrome P450 1A1 (P00185; physiological direction left-to-right; by similarity)

Literature: PMID:12865317
